Reaction: alpha-D-mannose 6-phosphate + Carboxylic acid = an acyl phosphate + beta-D-mannose
Not balanced or not checked.
Compounds:
- alpha-D-mannose 6-phosphate (MNXM1364108; chebi:60332), C6H11O9P, charge -2, SMILES O=P([O-])([O-])OC[C@H]1O[C@H](O)[C@@H](O)[C@@H](O)[C@@H]1O
- Carboxylic acid (MNXM739620; seedM:cpd00049), CHO2*, charge 0, SMILES [*]C(=O)O[H]
- an acyl phosphate (MNXM1999; chebi:59918), CO5P*, charge -2, SMILES [*]C(=O)OP(=O)([O-])[O-]
- beta-D-mannose (MNXM731842; chebi:28563), C6H12O6, charge 0, SMILES OC[C@H]1O[C@@H](O)[C@@H](O)[C@@H](O)[C@@H]1O

The same reaction in each source database:
- ModelSEED: beta-D-Mannose + Acyl phosphate = Carboxylic acid + H+ + D-mannose-6-phosphate

Names: acyl-phosphate:D-mannose phosphotransferase; R08405; acyl-phosphate--hexose phosphotransferase
EC numbers: 2.7.1.61 (acyl-phosphate--hexose phosphotransferase)
Source identifiers: ModelSEED rxn15732
MetaNetX MNXR173559
